ZMYM2 (zinc finger MYM-type containing 2)
Homo sapiens, PhosphoSitePlus regulatory sites

Protein type: Transcription factor
UniProt: Q9UBW7

Modified sites with a known effect (4):
- S303 phosphorylation: QKQPGVDsLSPVASL | function: molecular association, regulation; ubiquitination | protein binding: HDAC1 (disrupted); LSD1 (disrupted) | PMID 25855382
- S305 phosphorylation: QPGVDSLsPVASLPK | function: molecular association, regulation; ubiquitination | protein binding: HDAC1 (disrupted); LSD1 (disrupted) | PMID 25855382
- S309 phosphorylation: DSLSPVAsLPKQIFQ | function: molecular association, regulation; ubiquitination | protein binding: HDAC1 (disrupted); LSD1 (disrupted) | PMID 25855382
- K963 sumoylation: MMSEDEGkTETTNIN | function: molecular association, regulation; intracellular localization | protein binding: PML (induced) | note: PLM  body formation | PMID 17027752
